Type: antibody

Targets:
integrin α5β1 [ITGA5|ITGB1] (antibody, binding, selective; pKd 9.5; human; PMID 17786386, 18042290)
integrin, alpha 5 subunit (fibronectin receptor, alpha polypeptide) [ITGA5] (antibody, binding, selective; pKd 9.5; human; PMID 17786386, 18042290)

Ligand: volociximab